Reaction: UTP + L-Arabinose 1-phosphate <-> Diphosphate + UDP-L-arabinose (SABIO-RK)

Pisum sativum: UTP-monosaccharide-1-phosphate uridylyltransferase (EC 2.7.7.64), USP (Q5W915). Source: UDP-sugar pyrophosphorylase with broad substrate specificity toward various monosaccharide 1-phosphates from pea sprouts (PMID 15326166).
  - L-Arabinose 1-phosphate + UTP => UDP-L-arabinose + Diphosphate; tissue sprout; rate law Michaelis-Menten; pH 7, 35 °C; concentration(UTP) 0.001 M, concentration(L-Arabinose 1-phosphate) 0.0002 to 0.0028 M, Km(L-Arabinose 1-phosphate) 0.00096 M, Vmax 0.001183 mol s^-1 g^-1